# L-arginine,NADH:oxygen oxidoreductase (nitric-oxide-forming)
KEGG reaction R10106

Equation
2 L-Arginine + 3 NADH + 3 H+ + 4 Oxygen <=> 2 L-Citrulline + 2 Nitric oxide + 3 NAD+ + 4 H2O

Compounds
- H2O (C00001, H2O)
- NAD+ (C00003, C21H28N7O14P2)
- NADH (C00004, C21H29N7O14P2)
- Oxygen (C00007, O2)
- L-Arginine (C00062, C6H14N4O2)
- H+ (C00080, H)
- L-Citrulline (C00327, C6H13N3O3)
- Nitric oxide (C00533, NO)

Substrate-product pairs
- NAD+ / NADH (RC00001)
- L-Arginine / L-Citrulline (RC00177)

Comment
- multi-step reaction (see R10107+R10108)
- NADPH (see R00557)

Cross-references
- RHEA: 33946
